methylamine
Rattus norvegicus, Comparative Toxicogenomics Database, MeSH C027451

Effects on cell and tissue processes:
- methylamine inhibits the reaction [Risperidone results in increased glutathione catabolic process], in Hepatocytes (PMID 27387968)
- methylamine inhibits the reaction [Risperidone results in increased mitochondrial depolarization], in Hepatocytes (PMID 27387968)
- methylamine inhibits the reaction [Risperidone results in increased negative regulation of cell growth], in Hepatocytes (PMID 27387968)
- methylamine inhibits the reaction [Risperidone results in increased positive regulation of reactive oxygen species biosynthetic process], in Hepatocytes (PMID 27387968)
